SynGO synapse annotation of Prkce
GO-CAM causal activity model. Organism: Rattus norvegicus.
Rationale: Using an isoform-specific antibody and immuno electron microscopy, it is demonstrated that PKC epsilon is present in the presynaptic terminal. The antibody shows no cross reactivity for other PKCs on western blot, but No knockout control is provided. 5/4/2017 Pim - The cytosolic localization in the synaptic terminal is inferred from the known activity cycle of PKC.. Experimental description: Frontal sections of the rat brain were prepared and stained as described 27.
Gene products: Prkce

Annotated activities:
1. activity of Prkce [PMID 8481800]
   occurs in: presynaptic cytosol (part of glutamatergic synapse (part of hippocampal formation)) [PMID 8481800]

2. activity of Prkce [PMID 8481800]
   occurs in: presynaptic cytosol (part of cerebellum) [PMID 8481800]